Candidate Homo sapiens genes, from OCR of the figure and alias matching: VCP, AR, PHGDH, SLC7A11
Candidate Mus musculus genes, from OCR of the figure and alias matching: 20S, Vcp, Ar, Phgdh, Slc7a11

Caption: Metabolic factors promoting resistance to PI in MM. (A) Adaptive cellular responses following acute and short-term PI treatment. (B) Global cellular adaptation towards PI treatment (emerging as the PI resistance). ATF4, activating transcription factor 4; BiP, binding immunoglobulin protein; CLR, calreticulin; CNX, calnexin; ER, endoplasmic reticulum; FAM46C, family with sequence similarity 46 member C; G-6-P, glucose-6-phosphate; GCN2, general control nonderepressible 2; Gln, glutamine; GLS, glutaminase; Glu, glucose; GLUT, glucose transporter; GSH, glutathione (reduced); GSSG, glutathione (oxidized); GSTP, Glutathione S-transferase P; KLF4, kruppel like factor 4; LC3, protein light chain 3; mTORC, mechanistic target of rapamycin complex 1; NAD(P)+/H, nicotinamide adenine dinucleotide (phosphate) oxidized/reduced); NRF2, nuclear factor erythroid 2-related factor 2; OXPHOS, oxidative phosphorylation; PDI, protein disulfide isomerase; 3-PG, 3-phosphoglyceric acid; PHGDH, phosphoglycerate dehydrogenase; PI, proteasome inhibitor; PPP, pentose phosphate pathway; REDOX, reduction–oxidation; SERCA, sarco/endoplasmic reticulum Ca2+-ATPase; SLC1A5, solute carrier family 1 member 5; SLC7A11, solute carrier family 7 member 11; SSG, S-glutathionylation; SSP, serine synthesis pathway; SQSTM1, sequestosome 1; TCA, tricarboxylic acid; Ub, ubiquitin; UFD1L, ubiquitin recognition factor in ER associated degradation; UPR, unfolded protein response; VCP, valosin-containing protein.
Paper: Contribution of the Tumor Microenvironment to Metabolic Changes Triggering Resistance of Multiple Myeloma to Proteasome Inhibitors. Jonas Schwestermann, et al. Front Oncol. 2022;12:899272. PMC9178120, F5
Pathway figure: Contribution of the Tumor Microenvironment to Metabolic Changes Triggering Resistance of Multiple Myeloma to Proteasome Inhibitors
